Pathway figure: Transcriptional Profiling Suggests That Nevirapine and Ritonavir Cause Drug Induced Liver Injury Through Distinct Mechanisms in Primary Human Hepatocytes
Paper: Transcriptional Profiling Suggests That Nevirapine and Ritonavir Cause Drug Induced Liver Injury Through Distinct Mechanisms in Primary Human Hepatocytes. Terelius Ylva, et al. Chem Biol Interact. ;255:31-44. PMC4889565, Figure 4

Caption: Ingenuity Pathway analysis following 48 hour exposure to toxic concentration of Nevirapine indicates regulation of the antigen presentation pathway (FDR 0.1, p=0.01) predicting increase in the expression of both MHC class I and II (A). In contrast, Ritonavir was predicted to down-regulate expression of MHC class I while upregulating the expression of MHCII (B) suggesting differences in secondary immune cell involvement. An overlay of the Nevirapine data on a functional protein-protein interaction(C) network in the context of the global biological response reveal antigen processing and MHC I antigen presentation as one of the most central and most highly connected communities (C, inset)
